EC 3.4.13.9: Xaa-Pro dipeptidase

Other names: gamma-peptidase; imidodipeptidase; peptidase D; prolidase; proline dipeptidase; X-Pro dipeptidase
Class: Hydrolases (EC 3.-.-.-) > Acting on peptide bonds (peptidases) (EC 3.4.-.-) > Dipeptidases (EC 3.4.13.-)
Reaction catalysed:
- Xaa-L-Pro dipeptide + H2O = an L-alpha-amino acid + L-proline
Rhea reactions: Xaa-L-Pro dipeptide + H2O = an L-alpha-amino acid + L-proline (RHEA:76407)
Comments:
- The enzyme also acts on aminoacyl-hydroxyproline analogs.
- It has no action on Pro-|-Pro.
- Possibly thiol dependent.
- Cytosolic from most animal tissues.
- Belongs to peptidase family M24A.
- Formerly EC 3.4.3.7.
Cofactors recorded on its proteins: Mn(2+) (117), Co(2+) (2)

Swiss-Prot proteins (118 in 117 organisms):
- Actinobacillus pleuropneumoniae serotype 5b (strain L20): pepQ (A3MYG3)
- Actinobacillus pleuropneumoniae serotype 7 (strain AP76): pepQ (B3GZT0)
- Aeromonas hydrophila subsp. hydrophila (strain ATCC 7966 / DSM 30187 / BCRC 13018 / CCUG 14551 / JCM 1027 / KCTC 2358 / NCIMB 9240 / NCTC 8049): pepQ (A0KEL3)
- Aeromonas salmonicida (strain A449): pepQ (A4STF0)
- Alteromonas sp: pepQ (Q44238)
- Citrobacter koseri (strain ATCC BAA-895 / CDC 4225-83 / SGSC4696): pepQ (A8ACZ6)
- Colwellia psychrerythraea (strain 34H / ATCC BAA-681) (Vibrio psychroerythus): pepQ (Q48AT5)
- Cronobacter sakazakii (strain ATCC BAA-894) (Enterobacter sakazakii): pepQ (A7MQN9)
- Dictyostelium discoideum (Social amoeba): pepd (Q55E60)
- Edwardsiella ictaluri (strain 93-146): pepQ (C5BCB6)
- Enterobacter sp. (strain 638): pepQ (A4WFX3)
- Erwinia tasmaniensis (strain DSM 17950 / CFBP 7177 / CIP 109463 / NCPPB 4357 / Et1/99): pepQ (B2VFE3)
- Escherichia coli (strain 55989 / EAEC): pepQ (B7L9A5)
- Escherichia coli (strain ATCC 8739 / DSM 1576 / NBRC 3972 / NCIMB 8545 / WDCM 00012 / Crooks): pepQ (B1IW60)
- Escherichia coli (strain K12 / DH10B): pepQ (B1XAK9)
- Escherichia coli (strain K12 / MC4100 / BW2952): pepQ (C5A021)
- Escherichia coli (strain K12): pepQ (P21165)
- Escherichia coli (strain SE11): pepQ (B6I4I7)
- Escherichia coli (strain SMS-3-5 / SECEC): pepQ (B1LM33)
- Escherichia coli (strain UTI89 / UPEC): pepQ (Q1R465)
- Escherichia coli O127:H6 (strain E2348/69 / EPEC): pepQ (B7UNH5)
- Escherichia coli O139:H28 (strain E24377A / ETEC): pepQ (A7ZU52)
- Escherichia coli O157:H7: pepQ (Q8X8I1)
- Escherichia coli O157:H7 (strain EC4115 / EHEC): pepQ (B5YY94)
- Escherichia coli O17:K52:H18 (strain UMN026 / ExPEC): pepQ (B7NFE8)
- Escherichia coli O1:K1 / APEC: pepQ (A1AI34)
- Escherichia coli O45:K1 (strain S88 / ExPEC): pepQ (B7MHD2)
- Escherichia coli O6:H1 (strain CFT073 / ATCC 700928 / UPEC): pepQ (Q8FBI1)
- Escherichia coli O6:K15:H31 (strain 536 / UPEC): pepQ (Q0TAK9)
- Escherichia coli O7:K1 (strain IAI39 / ExPEC): pepQ (B7NV19)
- Escherichia coli O8 (strain IAI1): pepQ (B7M650)
- Escherichia coli O81 (strain ED1a): pepQ (B7N2F3)
- Escherichia coli O9:H4 (strain HS): pepQ (A8A6V2)
- Escherichia fergusonii (strain ATCC 35469 / DSM 13698 / CCUG 18766 / IAM 14443 / JCM 21226 / LMG 7866 / NBRC 102419 / NCTC 12128 / CDC 0568-73): pepQ (B7LTY8)
- Glaesserella parasuis serovar 5 (strain SH0165) (Haemophilus parasuis): pepQ (B8F8H3)
- Hahella chejuensis (strain KCTC 2396): pepQ (Q2S6U2)
- Homo sapiens (Human): PEPD (P12955)
- Idiomarina loihiensis (strain ATCC BAA-735 / DSM 15497 / L2-TR): pepQ1 (Q5QXH5), pepQ2 (Q5QVP2)
- Klebsiella pneumoniae subsp. pneumoniae (strain ATCC 700721 / MGH 78578): pepQ (A6TGM5)
- Klebsiella variicola (strain 342) (Klebsiella pneumoniae): pepQ (B5XYG9)
- Lactobacillus delbrueckii subsp. bulgaricus: pepQ (Q9S6S1)
- Lactobacillus delbrueckii subsp. lactis: pepQ (P46545)
- Lactobacillus helveticus (Lactobacillus suntoryeus): pepQ (O84913)
- Marinobacter nauticus (strain ATCC 700491 / DSM 11845 / VT8) (Marinobacter aquaeolei): pepQ (A1TXT7)
- Mus musculus (Mouse): Pepd (Q11136)
- Pectobacterium atrosepticum (strain SCRI 1043 / ATCC BAA-672) (Erwinia carotovora subsp. atroseptica): pepQ (Q6DAP4)
- Pectobacterium carotovorum subsp. carotovorum (strain PC1): pepQ (C6DI64)
- Photorhabdus laumondii subsp. laumondii (strain DSM 15139 / CIP 105565 / TT01) (Photorhabdus luminescens subsp. laumondii): pepQ (Q7MZ93)
- Pongo abelii (Sumatran orangutan) (Pongo pygmaeus abelii): PEPD (Q5RFB3)
- Proteus mirabilis (strain HI4320): pepQ (B4EWE3)
- Pseudoalteromonas atlantica (strain T6c / ATCC BAA-1087): pepQ (Q15ZF7)
- Pseudoalteromonas haloplanktis (Alteromonas haloplanktis): pepQ (P77814)
- Pseudoalteromonas translucida (strain TAC 125): pepQ (Q3IJ21)
- Pyrococcus furiosus (strain ATCC 43587 / DSM 3638 / JCM 8422 / Vc1): pepQ (P81535)
- Pyrococcus horikoshii (strain ATCC 700860 / DSM 12428 / JCM 9974 / NBRC 100139 / OT-3): pepQ (O58885)
- Rattus norvegicus (Rat): Pepd (Q5I0D7)
- Salmonella agona (strain SL483): pepQ (B5EZW1)
- Salmonella arizonae (strain ATCC BAA-731 / CDC346-86 / RSK2980): pepQ (A9MIX1)
- Salmonella choleraesuis (strain SC-B67): pepQ (Q57HM5)
- Salmonella dublin (strain CT_02021853): pepQ (B5FNX9)
- Salmonella enteritidis PT4 (strain P125109): pepQ (B5QW86)
- Salmonella gallinarum (strain 287/91 / NCTC 13346): pepQ (B5RFL5)
- Salmonella heidelberg (strain SL476): pepQ (B4TBS6)
- Salmonella newport (strain SL254): pepQ (B4SZ86)
- Salmonella paratyphi A (strain AKU_12601): pepQ (B5BIZ1)
- Salmonella paratyphi A (strain ATCC 9150 / SARB42): pepQ (Q5PKQ1)
- Salmonella paratyphi B (strain ATCC BAA-1250 / SPB7): pepQ (A9MYB1)
- Salmonella paratyphi C (strain RKS4594): pepQ (C0Q3F4)
- Salmonella schwarzengrund (strain CVM19633): pepQ (B4TNZ2)
- Salmonella typhi: pepQ (Q9L6L4)
- Salmonella typhimurium (strain LT2 / SGSC1412 / ATCC 700720): pepQ (Q7CPD4)
- Serratia proteamaculans (strain 568): pepQ (A8G8D3)
- Shewanella amazonensis (strain ATCC BAA-1098 / SB2B): pepQ (A1S1I9)
- Shewanella baltica (strain OS155 / ATCC BAA-1091): pepQ (A3CYJ5)
- Shewanella baltica (strain OS185): pepQ (A6WHA1)
- Shewanella baltica (strain OS195): pepQ (A9KU92)
- Shewanella baltica (strain OS223): pepQ (B8E3R4)
- Shewanella denitrificans (strain OS217 / ATCC BAA-1090 / DSM 15013): pepQ (Q12TB3)
- Shewanella frigidimarina (strain NCIMB 400): pepQ (Q08A38)
- Shewanella halifaxensis (strain HAW-EB4): pepQ (B0TLC0)
- Shewanella loihica (strain ATCC BAA-1088 / PV-4): pepQ (A3Q8U5)
- Shewanella oneidensis (strain ATCC 700550 / JCM 31522 / CIP 106686 / LMG 19005 / NCIMB 14063 / MR-1): pepQ (Q8EKR8)
- Shewanella pealeana (strain ATCC 700345 / ANG-SQ1): pepQ (A8GYG1)
- Shewanella piezotolerans (strain WP3 / JCM 13877): pepQ (B8CHA2)
- Shewanella putrefaciens (strain CN-32 / ATCC BAA-453): pepQ (A4Y1B7)
- Shewanella sediminis (strain HAW-EB3): pepQ (A8FP64)
- Shewanella sp. (strain ANA-3): pepQ (A0KR51)
- Shewanella sp. (strain MR-4): pepQ (Q0HPB6)
- Shewanella sp. (strain MR-7): pepQ (Q0I0T2)
- Shewanella sp. (strain W3-18-1): pepQ (A1RDW7)
- Shewanella woodyi (strain ATCC 51908 / MS32): pepQ (B1KCZ4)
- Shigella boydii serotype 18 (strain CDC 3083-94 / BS512): pepQ (B2TVJ6)
- Shigella boydii serotype 4 (strain Sb227): pepQ (Q31UE2)
- Shigella dysenteriae serotype 1 (strain Sd197): pepQ (Q32A22)
- Shigella flexneri: pepQ (Q83PG0)
- Shigella flexneri serotype 5b (strain 8401): pepQ (Q0SZ37)
- Shigella sonnei (strain Ss046): pepQ (Q3YVC0)
- Sodalis glossinidius (strain morsitans): pepQ (Q2NWT2)
- Stenotrophomonas maltophilia (strain K279a): pepQ (B2FT23)
- Stenotrophomonas maltophilia (strain R551-3): pepQ (B4SI11)
- Xanthomonas campestris pv. campestris (strain 8004): pepQ (Q4UY33)
- Xanthomonas campestris pv. campestris (strain ATCC 33913 / DSM 3586 / NCPPB 528 / LMG 568 / P 25): pepQ (Q8P5S9)
- Xanthomonas campestris pv. campestris (strain B100): pepQ (B0RP90)
- Xanthomonas citri pv. citri (strain 306): pepQ (Q8PH57)
- Xanthomonas euvesicatoria pv. vesicatoria (strain 85-10) (Xanthomonas campestris pv. vesicatoria): pepQ (Q3BPR2)
- Xanthomonas oryzae pv. oryzae (strain KACC10331 / KXO85): pepQ (Q5H3T0)
- Xanthomonas oryzae pv. oryzae (strain MAFF 311018): pepQ (Q2P6N8)
- Yersinia enterocolitica serotype O:8 / biotype 1B (strain NCTC 13174 / 8081): pepQ (A1JIG5)
- Yersinia pestis: pepQ (Q0WAP4)
- Yersinia pestis (strain Pestoides F): pepQ (A4TR26)
- Yersinia pestis bv. Antiqua (strain Angola): pepQ (A9R755)
- Yersinia pestis bv. Antiqua (strain Antiqua): pepQ (Q1C2C5)
- Yersinia pestis bv. Antiqua (strain Nepal516): pepQ (Q1CN98)
- Yersinia pseudotuberculosis serotype I (strain IP32953): pepQ (Q66FR7)
- Yersinia pseudotuberculosis serotype IB (strain PB1/+): pepQ (B2K0Z7)
- Yersinia pseudotuberculosis serotype O:1b (strain IP 31758): pepQ (A7FDF3)
- Yersinia pseudotuberculosis serotype O:3 (strain YPIII): pepQ (B1JP62)
